MNXR167343: reaction in the MetaNetX namespace

Reaction: (9Z)-octadecenoyl-CoA + a 1-acyl-sn-glycero-3-phospho-(1D-myo-inositol) = a 1-acyl-2-(9Z-octadecenoyl)-sn-glycero-3-phospho-(1D-myo-inositol) + CoA
Not balanced or not checked.

The same reaction in each source database:
- Rhea 37623: a 1-acyl-sn-glycero-3-phospho-(1D-myo-inositol) + (9Z)-octadecenoyl-CoA = a 1-acyl-2-(9Z-octadecenoyl)-sn-glycero-3-phospho-(1D-myo-inositol) + CoA
